Regulog: MlnR - Various betaproteobacteria
Species: Various betaproteobacteria
Database: RegPrecise 3
Biological process: Malonate metabolism
Regulator family: GntR/Others
Regulator type: Transcription factor
Genomes: Azoarcus sp. EbN1 (6 genes); Dechloromonas aromatica RCB (12 genes); Thauera sp. MZ1T (6 genes)
Most common sites: GCACTCATAATTATGGATAA, TTATCCATAATTATGAGTGC, GCTTCCATAATTATGGATAC, ATCCCTATAATTATGGATTA, TCATTCGTAATTATGAATAC, TCCTCCCTAATTAATAATTA

Regulated gene orthologs, most conserved first:
- mutB (Methylmalonyl-CoA mutase (EC 5.4.99.2)): 3 of 3 genomes (ebA3738, Daro_4006, Tmz1t_3486)
- mlnR (Transcriptional regulator of malonate metabolism, GntR family): 3 of 3 genomes (ebA3736, Daro_4007, Tmz1t_3487)
- meaB (auxiliary metallochaperone, involved in the protection and assembly of methylmalonyl-CoA mutase): 2 of 3 genomes (ebA3741, Daro_4005)
- pccB (Propionyl-CoA carboxylase carboxyl transferase subunit (EC 6.4.1.3)): 2 of 3 genomes (ebA3742, Daro_4004)
- pccA (Propionyl-CoA carboxylase, alpha subunit): 2 of 3 genomes (ebA3743, Daro_4003)
- epi (Methylmalonyl-CoA epimerase (EC 5.1.99.1)): 2 of 3 genomes (Daro_0300, Tmz1t_1139)
- ebA7223 (YhdH, a putative quinone oxidoreductase): 2 of 3 genomes (Daro_1202, Tmz1t_1612)
- Daro_1330 (Two-component hybrid sensor and regulator): 2 of 3 genomes (Daro_1203, Tmz1t_1613)
- prpE (Propionate-CoA ligase): 2 of 3 genomes (Daro_1204, Tmz1t_1614)
- ebA3739 (hypothetical protein): 1 of 3 genomes (ebA3739)
- ebA3691 (Enoyl-CoA hydratase (EC 4.2.1.17)): 1 of 3 genomes (Daro_4012)
- Daro_4011 (Putative membrane protein, clustering with ActP): 1 of 3 genomes (Daro_4011)
- actP (Acetate permease ActP (cation/acetate symporter)): 1 of 3 genomes (Daro_4010)
